# AP1
Type: complex
Organism: Homo sapiens
Identifier: SIGNOR-C154
Members: FOS, JUN

Targets:
AP1 (complex) up-regulates the activity of Immune_response (phenotype) (indirect). PMID 31340499, PMID 21561061
AP1 (complex) up-regulates Proliferation (phenotype) (indirect). PMID 9878062
AP1 (complex) up-regulates the activity of CD3 (complex) by binding. PMID 16473826
AP1 (complex) up-regulates the activity of NFATC1 by binding. PMID 15928679
AP1 (complex) up-regulates the activity of SPI1 by binding. PMID 12393465
AP1 (complex) up-regulates the activity of CCL2 by transcriptional regulation. PMID 21561061
AP1 (complex) up-regulates CCND1 by transcriptional regulation (indirect). PMID 12509763
AP1 (complex) increases the expression of CXCL8 by transcriptional regulation (indirect). PMID 32446778
AP1 (complex) increases the expression of GLIS1 by transcriptional regulation. PMID 24383088
AP1 (complex) up-regulates IL6 by transcriptional regulation (indirect). PMID 20086235